Pathway: adenosylcobalamin biosynthesis
Organism: Brucella ovis (strain ATCC 25840 / 63/290 / NCTC 10512)

Class: Cofactor biosynthesis

Sub-pathway: cob(II)yrinate a,c-diamide from precorrin-2 (aerobic route)
Step 9 of 10: Hydrogenobyrinate a,c-diamide synthase, gene cobB (BOV_1259), UniProt A5VR62, EC 6.3.5.9
  hydrogenobyrinate + 2 L-glutamine + 2 ATP + 2 H2O = hydrogenobyrinate a,c-diamide + 2 L-glutamate + 2 ADP + 2 phosphate + 2 H(+) [RHEA:12544]
  Cofactors: Mg(2+)
  Evidence for the pathway: by sequence model

Sub-pathway: cob(II)yrinate a,c-diamide from sirohydrochlorin (anaerobic route)
Step 6 of 10: Cobalt-precorrin-5B C(1)-methyltransferase, gene cbiD (BOV_1261), UniProt A5VR64, EC 2.1.1.195
  Co-precorrin-5B + S-adenosyl-L-methionine = Co-precorrin-6A + S-adenosyl-L-homocysteine [RHEA:26285]
  Function: Catalyzes the methylation of C-1 in cobalt-precorrin-5B to form cobalt-precorrin-6A.
  Evidence for the pathway: by sequence model

Sub-pathway: adenosylcobalamin from cob(II)yrinate a,c-diamide
Step 7 of 7: Adenosylcobinamide-GDP ribazoletransferase, gene cobS (BOV_0858), UniProt A5VQ44, EC 2.7.8.26
  alpha-ribazole + adenosylcob(III)inamide-GDP = adenosylcob(III)alamin + GMP + H(+) [RHEA:16049]
  alpha-ribazole 5'-phosphate + adenosylcob(III)inamide-GDP = adenosylcob(III)alamin 5'-phosphate + GMP + H(+) [RHEA:23560]
  Cofactors: Mg(2+)
  Location: Cell inner membrane; Multi-pass membrane protein
  Evidence for the pathway: by sequence model
